CTR2 (SGD:S000001218)
Organism: Saccharomyces cerevisiae S288C
Type: Gene Ontology causal activity model

Annotated activities:
- CTR2 has copper ion transmembrane transporter activity [mutant phenotype: PMID 11523804]
- CTR2 acts in copper ion transport [mutant phenotype: PMID 11523804]
- CTR2 acts in intracellular copper ion homeostasis [mutant phenotype: PMID 23450501]
- CTR2 acts in copper ion import [genetic interaction: PMID 7499355]
Other statements:
- CTR2 (located in endoplasmic reticulum) [high throughput direct assay: PMID 26928762]
- CTR2 (located in fungal-type vacuole membrane) [direct assay: PMID 11523804]